Relations of Homo sapiens UTP23 in Comparative Toxicogenomics Database, through Pathway Commons

UTP23 is affected by Delta(9)-tetrahydrocannabinol [PMID 29691375]; benzo[a]pyrene [PMID 27901495]; benzo[a]pyrene diol epoxide I [PMID 20018196]; bisphenol A [PMID 32981897]; cisplatin [PMID 27392435]; copper(II) sulfate [PMID 19549813]; crocidolite asbestos [PMID 29523930]; dicrotophos [PMID 28302478]; doxorubicin [PMID 29803840]; formaldehyde [PMID 20655997]; methylmercury chloride [PMID 28001369]; ribonucleotide; sunitinib [PMID 31533062].